Curated chemical-gene interactions, Comparative Toxicogenomics Database (part 14 of 18)
Organism: Homo sapiens

- Fulvestrant inhibits the reaction [4,4',4''-(4-propyl-((1)H)-pyrazole-1,3,5-triyl) tris-phenol inhibits the reaction [the compound results in increased hydrogen peroxide biosynthetic process]], in Aorta, Muscle, Smooth, Vascular, Cells, Cultured (PMID 20962025)
- the compound results in increased hydrogen peroxide biosynthetic process, in Aorta, Muscle, Smooth, Vascular, Cells, Cultured (PMID 20962025)
- the compound results in increased hydrogen peroxide biosynthetic process, in Human Umbilical Vein Endothelial Cells (PMID 25338943)
- nothofagin inhibits the reaction [the compound results in increased hydrogen peroxide biosynthetic process], in Human Umbilical Vein Endothelial Cells (PMID 25338943)
- [AR C155858 co-treated with the compound] affects intracellular pH reduction, in Cell Line, Tumor (PMID 29253765)
- the compound affects the reaction [Fusaric Acid results in increased lactate biosynthetic process], in Hep G2 Cells (PMID 31654802)
- the compound deficiency results in decreased lactate biosynthetic process, in Mammary Glands, Human, Cell Line, Tumor (PMID 25482950)
- the compound deficiency results in decreased lactate biosynthetic process, in HT29 Cells (PMID 28087461)
- [4-phenyl-5-(4-nitrocinnamoyl)-1,3,4-thiadiazolium-2-phenylamine co-treated with the compound] results in increased lactate dehydrogenase activity, in Brain, Cell Line, Tumor, Extracellular Fluid (PMID 35420333)
- CDKN1A protein affects the reaction [the compound results in decreased lactate dehydrogenase activity], in Kidney, Cell Line, Extracellular Fluid (PMID 38483099)
- CDKN2A protein affects the reaction [the compound results in decreased lactate dehydrogenase activity], in Kidney, Cell Line, Extracellular Fluid (PMID 38483099)
- DDIT3 protein inhibits the reaction [ginsenoside Re inhibits the reaction [the compound results in increased lactate dehydrogenase activity]], in Trophoblasts, Cell Line, Transformed, Extracellular Fluid (PMID 39798073)
- Deoxyglucose inhibits the reaction [ginsenoside Re inhibits the reaction [the compound results in increased lactate dehydrogenase activity]], in Trophoblasts, Cell Line, Transformed, Extracellular Fluid (PMID 39798073)
- ginsenoside Re inhibits the reaction [the compound results in increased lactate dehydrogenase activity], in Trophoblasts, Cell Line, Transformed, Extracellular Fluid (PMID 39798073)
- [the compound affects regulation of oxidoreductase activity] which affects lactate dehydrogenase activity, in Gastric Mucosa, Cell Line, Tumor (PMID 35427737)
- the compound deficiency results in decreased lactate dehydrogenase activity, in HT29 Cells (PMID 28087461)
- [the compound deficiency results in increased negative regulation of oxidoreductase activity] which results in decreased lactate dehydrogenase activity, in Gastric Mucosa, Cell Line, Tumor (PMID 35427737)
- the compound results in decreased lactate dehydrogenase activity, in Kidney, Cell Line, Extracellular Fluid (PMID 38483099)
- the compound results in increased lactate dehydrogenase activity, in Trophoblasts, Cell Line, Transformed, Extracellular Fluid (PMID 39798073)
- 2-(4-morpholinyl)-8-phenyl-4H-1-benzopyran-4-one promotes the reaction [[fosbretabulin analog affects lactate metabolic process] which results in decreased abundance of the compound], in A549 Cells (PMID 35122754)
- [4-phenyl-5-(4-nitrocinnamoyl)-1,3,4-thiadiazolium-2-phenylamine co-treated with the compound] affects lactate metabolic process, in Hep G2 Cells (PMID 34563518)
- [[4-phenyl-5-(4-nitrocinnamoyl)-1,3,4-thiadiazolium-2-phenylamine co-treated with the compound] affects lactate metabolic process] which results in increased abundance of Lactic Acid, in Hep G2 Cells (PMID 34563518)
- 2-(4-morpholinyl)-8-phenyl-4H-1-benzopyran-4-one inhibits the reaction [spiraeoside inhibits the reaction [[the compound affects lipid catabolic process] which results in increased abundance of Malondialdehyde]], in Myocytes, Cardiac, Cell Line, Transformed (PMID 32602595)
- alpha-Tocopherol affects the reaction [the compound promotes the reaction [Copper Sulfate results in increased lipid catabolic process]], in Plasma (PMID 19489629)
- Catechin affects the reaction [the compound promotes the reaction [Copper Sulfate results in increased lipid catabolic process]], in Plasma (PMID 19489629)
- cyclopamine inhibits the reaction [SHH protein inhibits the reaction [[Oxygen deficiency co-treated with the compound deficiency] results in increased lipid catabolic process]], in Kidney Tubules, Epithelial Cells, Cells, Cultured (PMID 27481074)
- EPO protein inhibits the reaction [the compound results in increased lipid catabolic process], in Bicuspid, Periodontal Ligament, Stem Cells, Cells, Cultured (PMID 30894315)
- the compound affects lipid catabolic process, in Myocytes, Cardiac, Cell Line, Transformed (PMID 32602595)
- [the compound affects lipid catabolic process] which results in increased abundance of Malondialdehyde, in Myocytes, Cardiac, Cell Line, Transformed (PMID 32602595)
- [the compound co-treated with Uric Acid] results in increased lipid catabolic process, in Hep G2 Cells (PMID 30651350)
- [[the compound co-treated with Uric Acid] results in increased lipid catabolic process] which results in increased abundance of Thiobarbituric Acid Reactive Substances, in Hep G2 Cells (PMID 30651350)
- the compound deficiency results in increased lipid catabolic process, in Adipocytes, Cell Line (PMID 24802182)
- the compound promotes the reaction [Copper Sulfate results in increased lipid catabolic process], in Plasma (PMID 19489629)
- the compound results in decreased lipid catabolic process, in Plasma (PMID 4685092)
- the compound results in increased lipid catabolic process, in Bicuspid, Periodontal Ligament, Stem Cells, Cells, Cultured (PMID 30894315)
- the compound results in increased lipid catabolic process, in Kidney Glomerulus, Endothelial Cells (PMID 34464088)
- [the compound results in increased lipid catabolic process] which results in increased abundance of Malondialdehyde, in Kidney Glomerulus, Endothelial Cells (PMID 34464088)
- kaempferol affects the reaction [the compound promotes the reaction [Copper Sulfate results in increased lipid catabolic process]], in Plasma (PMID 19489629)
- Luteolin affects the reaction [the compound promotes the reaction [Copper Sulfate results in increased lipid catabolic process]], in Plasma (PMID 19489629)
- naringenin affects the reaction [the compound promotes the reaction [Copper Sulfate results in increased lipid catabolic process]], in Plasma (PMID 19489629)
- naringin affects the reaction [the compound promotes the reaction [Copper Sulfate results in increased lipid catabolic process]], in Plasma (PMID 19489629)
- Pentetic Acid affects the reaction [the compound promotes the reaction [Copper Sulfate results in increased lipid catabolic process]], in Plasma (PMID 19489629)
- Quercetin affects the reaction [the compound promotes the reaction [Copper Sulfate results in increased lipid catabolic process]], in Plasma (PMID 19489629)
- Rutin affects the reaction [the compound promotes the reaction [Copper Sulfate results in increased lipid catabolic process]], in Plasma (PMID 19489629)
- SHH protein inhibits the reaction [[Oxygen deficiency co-treated with the compound deficiency] results in increased lipid catabolic process], in Kidney Tubules, Epithelial Cells, Cells, Cultured (PMID 27481074)
- spiraeoside inhibits the reaction [[the compound affects lipid catabolic process] which results in increased abundance of Malondialdehyde], in Myocytes, Cardiac, Cell Line, Transformed (PMID 32602595)
- Telmisartan inhibits the reaction [[the compound results in increased lipid catabolic process] which results in increased abundance of Malondialdehyde], in Kidney Glomerulus, Endothelial Cells (PMID 34464088)
- ACACB protein affects the reaction [the compound results in increased lipid droplet formation], in Podocytes, Cells, Cultured (PMID 33957017)
- avobenzone promotes the reaction [[the compound co-treated with Dexamethasone co-treated with 1-Methyl-3-isobutylxanthine co-treated with INS1 protein] results in increased lipid droplet formation], in Bone Marrow, Mesenchymal Stem Cells, Cells, Cultured (PMID 32407875)
- butylbenzyl phthalate promotes the reaction [[the compound co-treated with Dexamethasone co-treated with 1-Methyl-3-isobutylxanthine co-treated with INS1 protein] results in increased lipid droplet formation], in Bone Marrow, Mesenchymal Stem Cells, Cells, Cultured (PMID 32407875)
- dioxybenzone promotes the reaction [[the compound co-treated with Dexamethasone co-treated with 1-Methyl-3-isobutylxanthine co-treated with INS1 protein] results in increased lipid droplet formation], in Bone Marrow, Mesenchymal Stem Cells, Cells, Cultured (PMID 32407875)
- Ditiocarb inhibits the reaction [YY1 protein inhibits the reaction [jujuboside A inhibits the reaction [the compound promotes the reaction [Fatty Acids, Nonesterified results in increased lipid droplet formation]]]], in Hep G2 Cells (PMID 39059604)
- [Fatty Acids, Nonesterified co-treated with the compound] results in increased lipid droplet formation, in Hep G2 Cells (PMID 39059604)
- [the compound co-treated with Dexamethasone co-treated with 1-Methyl-3-isobutylxanthine co-treated with INS1 protein] results in increased lipid droplet formation, in Bone Marrow, Mesenchymal Stem Cells, Cells, Cultured (PMID 32407875)
- [the compound co-treated with Palmitic Acid] results in increased lipid droplet formation, in Kidney Tubules, Proximal, Cell Line, Transformed (PMID 39265716)
- the compound promotes the reaction [Fatty Acids, Nonesterified results in increased lipid droplet formation], in Hep G2 Cells (PMID 39059604)
- the compound results in increased lipid droplet formation, in Podocytes, Cells, Cultured (PMID 33957017)
- the compound results in increased lipid droplet formation, in Hep G2 Cells (PMID 33930463, 39059604)
- jujuboside A inhibits the reaction [[Fatty Acids, Nonesterified co-treated with the compound] results in increased lipid droplet formation], in Hep G2 Cells (PMID 39059604)
- jujuboside A inhibits the reaction [the compound promotes the reaction [Fatty Acids, Nonesterified results in increased lipid droplet formation]], in Hep G2 Cells (PMID 39059604)
- oxybenzone promotes the reaction [[the compound co-treated with Dexamethasone co-treated with 1-Methyl-3-isobutylxanthine co-treated with INS1 protein] results in increased lipid droplet formation], in Bone Marrow, Mesenchymal Stem Cells, Cells, Cultured (PMID 32407875)
- Pioglitazone promotes the reaction [[the compound co-treated with Dexamethasone co-treated with 1-Methyl-3-isobutylxanthine co-treated with INS1 protein] results in increased lipid droplet formation], in Bone Marrow, Mesenchymal Stem Cells, Cells, Cultured (PMID 32407875)
- pyrrolidine dithiocarbamic acid inhibits the reaction [the compound results in increased lipid droplet formation], in Hep G2 Cells (PMID 33930463)
- SRI protein affects the reaction [pyrrolidine dithiocarbamic acid inhibits the reaction [the compound results in increased lipid droplet formation]], in Hep G2 Cells (PMID 33930463)
- tributyltin promotes the reaction [[the compound co-treated with Dexamethasone co-treated with 1-Methyl-3-isobutylxanthine co-treated with INS1 protein] results in increased lipid droplet formation], in Bone Marrow, Mesenchymal Stem Cells, Cells, Cultured (PMID 32407875)
- YY1 protein inhibits the reaction [jujuboside A inhibits the reaction [the compound promotes the reaction [Fatty Acids, Nonesterified results in increased lipid droplet formation]]], in Hep G2 Cells (PMID 39059604)
- 2-(2,6-dimethyl-4-(3-(4-(methylthio)phenyl)-3-oxo-1-propenyl)phenoxyl)-2-methylpropanoic acid inhibits the reaction [[[osteum co-treated with Palmitic Acid co-treated with the compound co-treated with INS protein co-treated with TNF protein co-treated with IL1B protein co-treated with TNF protein] affects lipid metabolic process] which results in increased abundance of Lipids], in Hepatocytes, Cells, Cultured, Intracellular Space (PMID 32613381)
- 2-(2,6-dimethyl-4-(3-(4-(methylthio)phenyl)-3-oxo-1-propenyl)phenoxyl)-2-methylpropanoic acid inhibits the reaction [[[osteum co-treated with Palmitic Acid co-treated with the compound co-treated with INS protein co-treated with TNF protein co-treated with IL1B protein co-treated with TNF protein] affects lipid metabolic process] which results in increased abundance of Lipids], in Foreskin, Stem Cells, Hepatocytes, Cells, Cultured, Intracellular Space (PMID 32613381)
- Fenofibrate promotes the reaction [[[osteum co-treated with Palmitic Acid co-treated with the compound co-treated with INS protein co-treated with TNF protein co-treated with IL1B protein co-treated with TNF protein] affects lipid metabolic process] which results in increased abundance of Lipids], in Foreskin, Stem Cells, Hepatocytes, Cells, Cultured, Intracellular Space (PMID 32613381)
- [osteum co-treated with Palmitic Acid co-treated with the compound co-treated with INS protein co-treated with TNF protein co-treated with IL1B protein co-treated with TNF protein] affects lipid metabolic process, in Hep G2 Cells, Intracellular Space (PMID 32613381)
- [osteum co-treated with Palmitic Acid co-treated with the compound co-treated with INS protein co-treated with TNF protein co-treated with IL1B protein co-treated with TNF protein] affects lipid metabolic process, in Hepatocytes, Cell Line, Intracellular Space (PMID 32613381)
- [osteum co-treated with Palmitic Acid co-treated with the compound co-treated with INS protein co-treated with TNF protein co-treated with IL1B protein co-treated with TNF protein] affects lipid metabolic process, in Foreskin, Stem Cells, Hepatocytes, Cells, Cultured, Intracellular Space (PMID 32613381)
- [osteum co-treated with Palmitic Acid co-treated with the compound co-treated with INS protein co-treated with TNF protein co-treated with IL1B protein co-treated with TNF protein] affects lipid metabolic process, in Hepatocytes, Cells, Cultured, Intracellular Space (PMID 32613381)
- [[osteum co-treated with Palmitic Acid co-treated with the compound co-treated with INS protein co-treated with TNF protein co-treated with IL1B protein co-treated with TNF protein] affects lipid metabolic process] which results in increased abundance of Lipids, in Hep G2 Cells, Intracellular Space (PMID 32613381)
- [[osteum co-treated with Palmitic Acid co-treated with the compound co-treated with INS protein co-treated with TNF protein co-treated with IL1B protein co-treated with TNF protein] affects lipid metabolic process] which results in increased abundance of Lipids, in Hepatocytes, Cell Line, Intracellular Space (PMID 32613381)
- [[osteum co-treated with Palmitic Acid co-treated with the compound co-treated with INS protein co-treated with TNF protein co-treated with IL1B protein co-treated with TNF protein] affects lipid metabolic process] which results in increased abundance of Lipids, in Foreskin, Stem Cells, Hepatocytes, Cells, Cultured, Intracellular Space (PMID 32613381)
- [[osteum co-treated with Palmitic Acid co-treated with the compound co-treated with INS protein co-treated with TNF protein co-treated with IL1B protein co-treated with TNF protein] affects lipid metabolic process] which results in increased abundance of Lipids, in Hepatocytes, Cells, Cultured, Intracellular Space (PMID 32613381)
- Pioglitazone inhibits the reaction [[[osteum co-treated with Palmitic Acid co-treated with the compound co-treated with INS protein co-treated with TNF protein co-treated with IL1B protein co-treated with TNF protein] affects lipid metabolic process] which results in increased abundance of Lipids], in Hep G2 Cells, Intracellular Space (PMID 32613381)
- Pioglitazone inhibits the reaction [[[osteum co-treated with Palmitic Acid co-treated with the compound co-treated with INS protein co-treated with TNF protein co-treated with IL1B protein co-treated with TNF protein] affects lipid metabolic process] which results in increased abundance of Lipids], in Hepatocytes, Cells, Cultured, Intracellular Space (PMID 32613381)
- Pioglitazone inhibits the reaction [[[osteum co-treated with Palmitic Acid co-treated with the compound co-treated with INS protein co-treated with TNF protein co-treated with IL1B protein co-treated with TNF protein] affects lipid metabolic process] which results in increased abundance of Lipids], in Foreskin, Stem Cells, Hepatocytes, Cells, Cultured, Intracellular Space (PMID 32613381)
- (R)-2-(3-((benzoxazol-2-yl-d4 (3-(4-methoxyphenoxy-d7)propyl)amino)methyl)phenoxy) butanoic acid inhibits the reaction [[[osteum co-treated with Palmitic Acid co-treated with the compound co-treated with INS protein co-treated with TNF protein co-treated with IL1B protein co-treated with TNF protein] affects lipid metabolic process] which results in increased abundance of Lipids], in Hep G2 Cells, Intracellular Space (PMID 32613381)
- (R)-2-(3-((benzoxazol-2-yl-d4 (3-(4-methoxyphenoxy-d7)propyl)amino)methyl)phenoxy) butanoic acid inhibits the reaction [[[osteum co-treated with Palmitic Acid co-treated with the compound co-treated with INS protein co-treated with TNF protein co-treated with IL1B protein co-treated with TNF protein] affects lipid metabolic process] which results in increased abundance of Lipids], in Hepatocytes, Cells, Cultured, Intracellular Space (PMID 32613381)
- Rosiglitazone inhibits the reaction [[[osteum co-treated with Palmitic Acid co-treated with the compound co-treated with INS protein co-treated with TNF protein co-treated with IL1B protein co-treated with TNF protein] affects lipid metabolic process] which results in increased abundance of Lipids], in Hepatocytes, Cells, Cultured, Intracellular Space (PMID 32613381)
- Rosiglitazone inhibits the reaction [[[osteum co-treated with Palmitic Acid co-treated with the compound co-treated with INS protein co-treated with TNF protein co-treated with IL1B protein co-treated with TNF protein] affects lipid metabolic process] which results in increased abundance of Lipids], in Foreskin, Stem Cells, Hepatocytes, Cells, Cultured, Intracellular Space (PMID 32613381)
- saroglitazar inhibits the reaction [[[osteum co-treated with Palmitic Acid co-treated with the compound co-treated with INS protein co-treated with TNF protein co-treated with IL1B protein co-treated with TNF protein] affects lipid metabolic process] which results in increased abundance of Lipids], in Hep G2 Cells, Intracellular Space (PMID 32613381)
- saroglitazar inhibits the reaction [[[osteum co-treated with Palmitic Acid co-treated with the compound co-treated with INS protein co-treated with TNF protein co-treated with IL1B protein co-treated with TNF protein] affects lipid metabolic process] which results in increased abundance of Lipids], in Hepatocytes, Cells, Cultured, Intracellular Space (PMID 32613381)
- saroglitazar inhibits the reaction [[[osteum co-treated with Palmitic Acid co-treated with the compound co-treated with INS protein co-treated with TNF protein co-treated with IL1B protein co-treated with TNF protein] affects lipid metabolic process] which results in increased abundance of Lipids], in Foreskin, Stem Cells, Hepatocytes, Cells, Cultured, Intracellular Space (PMID 32613381)
- [cobaltous chloride co-treated with the compound] results in increased lipid oxidation, in Retina, Endothelial Cells, Cells, Cultured (PMID 25192544)
- [[cobaltous chloride co-treated with the compound] results in increased lipid oxidation] which results in increased abundance of Malondialdehyde, in Retina, Endothelial Cells, Cells, Cultured (PMID 25192544)
- DDIT3 protein inhibits the reaction [ginsenoside Re inhibits the reaction [[the compound results in increased lipid oxidation] which results in increased abundance of Malondialdehyde]], in Trophoblasts, Cell Line, Transformed (PMID 39798073)
- Deoxyglucose inhibits the reaction [ginsenoside Re inhibits the reaction [[the compound results in increased lipid oxidation] which results in increased abundance of Malondialdehyde]], in Trophoblasts, Cell Line, Transformed (PMID 39798073)
- diphenyleneiodonium inhibits the reaction [[cobaltous chloride co-treated with the compound] results in increased lipid oxidation], in Retina, Endothelial Cells, Cells, Cultured (PMID 25192544)
- diphenyleneiodonium inhibits the reaction [[[cobaltous chloride co-treated with the compound] results in increased lipid oxidation] which results in increased abundance of Malondialdehyde], in Retina, Endothelial Cells, Cells, Cultured (PMID 25192544)
- Ditiocarb inhibits the reaction [YY1 protein inhibits the reaction [jujuboside A inhibits the reaction [[[the compound co-treated with Fatty Acids, Nonesterified] results in increased lipid oxidation] which results in increased abundance of Malondialdehyde]]], in Hep G2 Cells (PMID 39059604)
- dorsomorphin inhibits the reaction [Resveratrol inhibits the reaction [the compound results in increased lipid oxidation]], in Human Umbilical Vein Endothelial Cells (PMID 26188290)
- dorsomorphin inhibits the reaction [Resveratrol inhibits the reaction [[the compound results in increased lipid oxidation] which results in increased abundance of Malondialdehyde]], in Human Umbilical Vein Endothelial Cells (PMID 26188290)
- Furans analog inhibits the reaction [the compound results in increased lipid oxidation], in Erythrocytes (PMID 28911973)
- Furans analog inhibits the reaction [[the compound results in increased lipid oxidation] which results in increased abundance of Malondialdehyde], in Erythrocytes (PMID 28911973)
- ginsenoside Re inhibits the reaction [[the compound results in increased lipid oxidation] which results in increased abundance of Malondialdehyde], in Trophoblasts, Cell Line, Transformed (PMID 39798073)
- ginsenoside Rg3 inhibits the reaction [[the compound results in increased lipid oxidation] which results in increased abundance of Malondialdehyde], in Retina, Endothelial Cells (PMID 39579577)
- [the compound co-treated with Fatty Acids, Nonesterified] results in increased lipid oxidation, in Hep G2 Cells (PMID 39059604)
- [[the compound co-treated with Fatty Acids, Nonesterified] results in increased lipid oxidation] which results in increased abundance of Malondialdehyde, in Hep G2 Cells (PMID 39059604)
- [the compound co-treated with Palmitic Acid] results in increased lipid oxidation, in Kidney Tubules, Proximal, Cell Line, Transformed (PMID 39265716)
- [[the compound co-treated with Palmitic Acid] results in increased lipid oxidation] which results in increased abundance of Lipid Peroxides, in Kidney Tubules, Proximal, Cell Line, Transformed (PMID 39265716)
- [[the compound co-treated with Palmitic Acid] results in increased lipid oxidation] which results in increased abundance of Malondialdehyde, in Kidney Tubules, Proximal, Cell Line, Transformed (PMID 39265716)
- the compound results in increased lipid oxidation, in Human Umbilical Vein Endothelial Cells (PMID 26188290)
- the compound results in increased lipid oxidation, in Embryo, Mammalian, Aorta, Thoracic, Muscle, Smooth, Vascular, Cell Line (PMID 20691780)
- the compound results in increased lipid oxidation, in Erythrocytes (PMID 28911973)
- the compound results in increased lipid oxidation, in Caco-2 Cells (PMID 29854080)
- the compound results in increased lipid oxidation, in Kidney Glomerulus, Endothelial Cells (PMID 34464088)
- the compound results in increased lipid oxidation, in Mesangial Cells (PMID 36066211)
- the compound results in increased lipid oxidation, in Kidney Tubules, Proximal, Cell Line (PMID 38124441)
- the compound results in increased lipid oxidation, in Retina, Endothelial Cells (PMID 39579577)
- the compound results in increased lipid oxidation, in Trophoblasts, Cell Line, Transformed (PMID 39798073)
- [the compound results in increased lipid oxidation] which results in increased abundance of Malondialdehyde, in Human Umbilical Vein Endothelial Cells (PMID 26188290)
- [the compound results in increased lipid oxidation] which results in increased abundance of Malondialdehyde, in Erythrocytes (PMID 28911973)
- [the compound results in increased lipid oxidation] which results in increased abundance of Malondialdehyde, in Caco-2 Cells (PMID 29854080)
- [the compound results in increased lipid oxidation] which results in increased abundance of Malondialdehyde, in Kidney Glomerulus, Endothelial Cells (PMID 34464088)
- [the compound results in increased lipid oxidation] which results in increased abundance of Malondialdehyde, in Mesangial Cells (PMID 36066211)
- [the compound results in increased lipid oxidation] which results in increased abundance of Malondialdehyde, in Kidney Tubules, Proximal, Cell Line (PMID 38124441)
- [the compound results in increased lipid oxidation] which results in increased abundance of Malondialdehyde, in Retina, Endothelial Cells (PMID 39579577)
- [the compound results in increased lipid oxidation] which results in increased abundance of Malondialdehyde, in Trophoblasts, Cell Line, Transformed (PMID 39798073)
- [the compound results in increased lipid oxidation] which results in increased abundance of Thiobarbituric Acid Reactive Substances, in Embryo, Mammalian, Aorta, Thoracic, Muscle, Smooth, Vascular, Cell Line (PMID 20691780)
- jujuboside A inhibits the reaction [[[the compound co-treated with Fatty Acids, Nonesterified] results in increased lipid oxidation] which results in increased abundance of Malondialdehyde], in Hep G2 Cells (PMID 39059604)
- MIR142 affects the reaction [TAOK1 mRNA alternative form affects the reaction [[the compound results in increased lipid oxidation] which results in increased abundance of Malondialdehyde]], in Kidney Tubules, Proximal, Cell Line (PMID 38124441)
- MIR142 inhibits the reaction [[the compound results in increased lipid oxidation] which results in increased abundance of Malondialdehyde], in Kidney Tubules, Proximal, Cell Line (PMID 38124441)
- Resveratrol inhibits the reaction [the compound results in increased lipid oxidation], in Human Umbilical Vein Endothelial Cells (PMID 26188290)
- Resveratrol inhibits the reaction [[the compound results in increased lipid oxidation] which results in increased abundance of Malondialdehyde], in Human Umbilical Vein Endothelial Cells (PMID 26188290)
- scutellarin inhibits the reaction [[cobaltous chloride co-treated with the compound] results in increased lipid oxidation], in Retina, Endothelial Cells, Cells, Cultured (PMID 25192544)
- scutellarin inhibits the reaction [[[cobaltous chloride co-treated with the compound] results in increased lipid oxidation] which results in increased abundance of Malondialdehyde], in Retina, Endothelial Cells, Cells, Cultured (PMID 25192544)
- SOX6 protein inhibits the reaction [MIR142 inhibits the reaction [[the compound results in increased lipid oxidation] which results in increased abundance of Malondialdehyde]], in Kidney Tubules, Proximal, Cell Line (PMID 38124441)
- swietenine inhibits the reaction [the compound results in increased lipid oxidation], in Mesangial Cells (PMID 36066211)
- swietenine inhibits the reaction [[the compound results in increased lipid oxidation] which results in increased abundance of Malondialdehyde], in Mesangial Cells (PMID 36066211)
- TAOK1 mRNA alternative form affects the reaction [[the compound results in increased lipid oxidation] which results in increased abundance of Malondialdehyde], in Kidney Tubules, Proximal, Cell Line (PMID 38124441)
- Telmisartan inhibits the reaction [[the compound results in increased lipid oxidation] which results in increased abundance of Malondialdehyde], in Kidney Glomerulus, Endothelial Cells (PMID 34464088)
- TERT protein inhibits the reaction [[[the compound co-treated with Palmitic Acid] results in increased lipid oxidation] which results in increased abundance of Lipid Peroxides], in Kidney Tubules, Proximal, Cell Line, Transformed (PMID 39265716)
- TERT protein inhibits the reaction [[[the compound co-treated with Palmitic Acid] results in increased lipid oxidation] which results in increased abundance of Malondialdehyde], in Kidney Tubules, Proximal, Cell Line, Transformed (PMID 39265716)
- YY1 protein inhibits the reaction [jujuboside A inhibits the reaction [[[the compound co-treated with Fatty Acids, Nonesterified] results in increased lipid oxidation] which results in increased abundance of Malondialdehyde]], in Hep G2 Cells (PMID 39059604)
- Catechin affects the reaction [the compound promotes the reaction [Copper Sulfate results in increased low-density lipoprotein particle remodeling]], in Plasma (PMID 19489629)

Compound: Glucose (MeSH D005947)
